CCW12 is a structural component involved in cell wall organization and integrity
Organism: Saccharomyces cerevisiae S288C
Type: Gene Ontology causal activity model
Gene products: CCW12

Activities:
1. structural constituent of cell wall, enabled by CCW12 [mutant phenotype: PMID 17315267, PMID 21320323]
   occurs in: fungal-type cell wall [PMID 10383953]
   part of: fungal-type cell wall organization [PMID 10322008, PMID 15972461, PMID 21320323]